LINC01563 (Homo sapiens): relations recorded in Comparative Toxicogenomics Database

LINC01563 is affected by Aflatoxin B2 alpha [PMID 30157460]; aflatoxin B1 [PMID 30157460]; benzo[a]pyrene [PMID 30157460]; bisphenol A [PMID 33670352].